Ketoprofen
Cavia porcellus, Comparative Toxicogenomics Database, MeSH D007660

Interactions in context:
- Ketoprofen inhibits the reaction [Zymosan results in increased secretion of GUSB protein] (PMID 712644)
